Type: synthetic organic, approved drug

Targets:
1. acetylcholinesterase (Yt blood group) [ACHE] (inhibitor, inhibition; pKi 7.5; human; PMID 18479118)
2. butyrylcholinesterase [BCHE] (inhibitor, inhibition; pKi 7.2; human; PMID 18479118)
3. M1 receptor [Chrm1] (allosteric modulator, negative; pIC50 5.7; mouse; PMID 1552502)
4. M2 receptor [Chrm2] (allosteric modulator, negative; pIC50 5.7; mouse; PMID 1552502)

Ligand: tacrine